MNXR96480: Release of B12 by simple diffusion

Reaction: adenosylcob(III)alamin [side 1] = adenosylcob(III)alamin [side 2]
Mass and charge balanced. Transport between compartments.
Compounds:
- adenosylcob(III)alamin (MNXM1104551; chebi:18408), C72H100CoN18O17P, charge 0, SMILES CC1=CC2=C(C=C1C)[N+]1=CN2[C@H]2O[C@H](CO)[C@@H](OP(=O)([O-])O[C@H](C)CNC(=O)CC[C@@]3(C)C4=C(C)C5=[N+]6C(=CC7=[N+]8C(=C(C)C9=[N+]%10[C@@](C)([C@@H]([C@@H]3CC(N)=O)N4[Co-3]168%10C[C@H]1O[C@@H](N3C=NC4=C3N=CN=C4N)[C@H](O)[C@@H]1O)[C@@](C)(CC(N)=O)[C@@H]9CCC(N)=O)[C@@](C)(CC(N)=O)[C@@H]7CCC(N)=O)C(C)(C)[C@@H]5CCC(N)=O)[C@H]2O

The same reaction in each source database:
- BiGG CBLTDe (Release of B12 by simple diffusion): Adenosylcobalamin [extracellular] = Adenosylcobalamin [cytosol]
- BiGG EX_adocbl_e (Adenosylcobalamin exchange): Adenosylcobalamin [model boundary] = Adenosylcobalamin [extracellular]
